Compound: Carbidopa-levodopa
KEGG compound C06870

[Properties]
  Formula: C10H14N2O4. C9H11NO4
  Exact mass: 423.1642
  Mol weight: 423.42

[Cross-references]
  CAS: 57308-51-7
  PubChem: 9087
  NIKKAJI: J490.583K
